Organism: Homo sapiens
Source: HPA subcellular, additional location

Members (2):
GPR27, MAP3K6

Category: Actin filaments;Cytosol;Plasma membrane